azamethiphos
Homo sapiens, Comparative Toxicogenomics Database, MeSH C072763

Azamethiphos results in decreased activity of protein:
- ACHE (PMID 21251949)
